Caption: Polyketide biosynthetic pathway in Aspergillus species
Paper: Allergens/Antigens, Toxins and Polyketides of Important Aspergillus Species. Preetida J. Bhetariya, et al. Indian J Clin Biochem. 2011 Apr;26(2):104-119. PMC3107401, F3
Pathway figure: Polyketide biosynthetic pathway in Aspergillus species
